serotonin metabolism (BRENDA pathway; reactions matched in BKMS-react)

- acetylserotonin O-methyltransferase (EC 2.1.1.4) [Homo sapiens ASMT; Mus musculus Asmt; Arabidopsis thaliana ASMT, OMT1]: S-adenosyl-L-methionine + N-acetylserotonin = S-adenosyl-L-homocysteine + melatonin
   note: natural substrates
   ids: KEGG R03130; MetaCyc ACETYLSEROTONIN-O-METHYLTRANSFERASE-RXN; SABIO-RK 2965; BRENDA BR40580
- no enzyme assigned; spontaneous reaction (EC 0.0.0.0): 5-hydroxyindole acetaldehyde + L-cysteine = 5-hydroxyindole thiazolidine carboxylate + H2O + H+
   note: natural substrates
   ids: MetaCyc RXN-10779; BRENDA BR53335
- aldehyde dehydrogenase (NAD+) (EC 1.2.1.3) [Homo sapiens ALDH1A1, ALDH1B1, ALDH3A2, ALDH3B2, ALDH7A1, ALDH9A1, ALDH2; Mus musculus Aldh1a1, Aldh1a7, Aldh1b1, Aldh3a2, Aldh3b2, Aldh3b3, Aldh7a1, Aldh9a1, Aldh2; Saccharomyces cerevisiae S288C ALD2, ALD3, HFD1; Arabidopsis thaliana ALDH22A1, ALDH2B4, ALDH2B7, ALDH2C4, ALDH3F1, ALDH3H1, ALDH3I1, ALDH7B4; Bacillus subtilis subsp. subtilis str. 168 ywdH, aldX, dhaS, aldY]; aldehyde dehydrogenase [NAD(P)+] (EC 1.2.1.5) [Homo sapiens ALDH3A1, ALDH3B1; Mus musculus Aldh3a1, Aldh3b1; Saccharomyces cerevisiae S288C ALD4]: 5-hydroxyindol acetaldehyde + NAD+ + H2O = 5-hydroxyindol acetate + NADH + H+
   note: natural substrates
   ids: KEGG R04903; MetaCyc RXN-10780; SABIO-RK 4543; BRENDA BS231592
- primary-amine oxidase (EC 1.4.3.21) [Homo sapiens AOC2, AOC3, MAOA, MAOB; Mus musculus Aoc2, Aoc3, Maoa, Maob; Escherichia coli K-12 tynA; Arabidopsis thaliana At1g31672, AO1, CuAOalpha2, CuAOalpha3, CuAOgamma1, CuAOgamma2, CuAOzeta]; monoamine oxidase (EC 1.4.3.4) [Homo sapiens MAOA, MAOB; Mus musculus Maoa, Maob]: serotonin + H2O + O2 = (5-hydroxy-1H-indol-3-yl)acetaldehyde + NH3 + H2O2
   note: natural substrates
   ids: KEGG R02908; MetaCyc RXN-10778; SABIO-RK 2768; BRENDA BS260304
- arylamine N-acetyltransferase (EC 2.3.1.5) [Homo sapiens NAT1, NAT2; Mus musculus Nat1, Nat2, Nat3; Escherichia coli K-12 nhoA]; aralkylamine N-acetyltransferase (EC 2.3.1.87) [Homo sapiens AANAT; Mus musculus Aanat; Saccharomyces cerevisiae S288C IAT4; Arabidopsis thaliana SNAT2, NSI]: acetyl-CoA + serotonin = CoA + N-acetylserotonin
   note: natural substrates
   ids: KEGG R02911; MetaCyc RXN3DJ-35528; SABIO-RK 2771; BRENDA BS320965
- aryl sulfotransferase (EC 2.8.2.1) [Homo sapiens SULT1A1, SULT1A2, SULT1A3, SULT1A4, SULT1B1, SULT1C2, SULT1C3, SULT1C4; Mus musculus Sult1a1, Sult1b1, Sult1c2]: 3'-phosphoadenylylsulfate + 5-hydroxytryptamine = adenosine 3',5'-bisphosphate + 3-(2-aminoethyl)-5-indoxyl sulfate
   note: natural substrates
   ids: MetaCyc RXN-10777; BRENDA BS360074
- glucuronosyltransferase (EC 2.4.1.17) [Homo sapiens UGT1A10, UGT1A1, UGT1A3, UGT1A4, UGT1A5, UGT1A6, UGT1A7, UGT1A8, UGT1A9, UGT2A1, UGT2A2, UGT2A3; Mus musculus Ugt1a1, Ugt1a2, Ugt1a6, Ugt1a7, Ugt1a9, Ugt2a1, Ugt2a2, Ugt2a3, Ugt2b17; Arabidopsis thaliana IPUT1]: UDP-glucuronate + 5-hydroxytryptophol = UDP + 5-hydroxytryptophol beta-D-glucuronide
   note: natural substrates
   ids: MetaCyc RXN-10784; BRENDA BS378086
- tryptophan 5-monooxygenase (EC 1.14.16.4) [Homo sapiens TPH1, TPH2; Mus musculus Tph1, Tph2]: L-Tryptophan + Tetrahydropteridine + Oxygen <=> 5-Hydroxy-L-tryptophan + 4a-Hydroxy-5,6,7,8-tetrahydropteridine
   note: natural substrates
   ids: BRENDA BR40403
- aromatic-L-amino-acid decarboxylase (EC 4.1.1.28) [Homo sapiens DDC; Mus musculus Ddc]; phenylalanine decarboxylase (EC 4.1.1.53): 5-hydroxy-L-tryptophan = 5-hydroxytryptamine + CO2
   note: natural substrates
   ids: KEGG R02701; MetaCyc RXN3DJ-170; SABIO-RK 2594; BRENDA BR49520
Gene names in square brackets are Swiss-Prot proteins with that EC number.